L-lysine biosynthesis via DAP pathway in Staphylococcus aureus (strain bovine RF122 / ET3-1)

Class: Amino-acid biosynthesis

Sub-pathway: (S)-tetrahydrodipicolinate from L-aspartate
Step 3 of 4: 4-hydroxy-tetrahydrodipicolinate synthase, gene dapA (SAB1250), UniProt Q2YXX4, EC 4.3.3.7
  L-aspartate 4-semialdehyde + pyruvate = (2S,4S)-4-hydroxy-2,3,4,5-tetrahydrodipicolinate + H2O + H(+) [RHEA:34171]
  Location: Cytoplasm
  Function: Catalyzes the condensation of (S)-aspartate-beta-semialdehyde [(S)-ASA] and pyruvate to 4-hydroxy-tetrahydrodipicolinate (HTPA).
  Evidence for the pathway: by sequence model
Step 4 of 4: 4-hydroxy-tetrahydrodipicolinate reductase, gene dapB (SAB1251), UniProt Q2YXX3, EC 1.17.1.8
  (S)-2,3,4,5-tetrahydrodipicolinate + NAD(+) + H2O = (2S,4S)-4-hydroxy-2,3,4,5-tetrahydrodipicolinate + NADH + H(+) [RHEA:35323]
  (S)-2,3,4,5-tetrahydrodipicolinate + NADP(+) + H2O = (2S,4S)-4-hydroxy-2,3,4,5-tetrahydrodipicolinate + NADPH + H(+) [RHEA:35331]
  Location: Cytoplasm
  Evidence for the pathway: by sequence model

Sub-pathway: LL-2,6-diaminopimelate from (S)-tetrahydrodipicolinate (acetylase route)
Step 1 of 3: 2,3,4,5-tetrahydropyridine-2,6-dicarboxylate N-acetyltransferase, gene dapH (SAB1252), UniProt Q2YXZ7, EC 2.3.1.89
  (S)-2,3,4,5-tetrahydrodipicolinate + acetyl-CoA + H2O = L-2-acetamido-6-oxoheptanedioate + CoA [RHEA:13085]
  Function: Catalyzes the transfer of an acetyl group from acetyl-CoA to tetrahydrodipicolinate.
  Evidence for the pathway: by sequence model
